Possible Homo sapiens genes, matched automatically to the figure's text: VIPR2, VIP, VIPR1, FGFR3

Caption: A schematic of VIP-activated pathways in the mouse submucosal plexus determined using Ca2+ imaging. This wiring diagram represents the most plausible neuro-glia circuit based on our experimental observations. VIP acting via VPAC1 and/or VPAC2 receptors elicits [Ca2+]i transients in submucosal neurons. Neurons respond directly to VIP or secondarily via nicotinic transmission. Selective activation of VPAC1 receptors evokes glial [Ca2+]i transients. This neuron to glia signaling pathway involves a TTX-insensitive mechanism. VPAC1 receptors expressed on cholinergic neurons and/or on CGRP+ nerve terminals may be involved. VIP also activates a VPAC2 receptor-mediated pathway that inhibits glial [Ca2+]i responses. However, whether the VPAC2 receptor-expressing neuron inhibits glial responses directly or by inhibiting the VPAC1 receptor-mediated pathway, is yet to be determined. Note that the neurochemical identities of neurons involved are not illustrated for simplicity. Further, the possibility that VPAC1- and VPAC2-receptors are expressed on the same neuron, but activate different intracellular signaling pathways, cannot be excluded.
Paper: VPAC Receptor Subtypes Tune Purinergic Neuron-to-Glia Communication in the Murine Submucosal Plexus. Candice Fung, et al. Front Cell Neurosci. 2017;11:118. PMC5403822, Figure 8
Pathway figure: A schematic of VIP-activated pathways in the mouse submucosal plexus determined using Ca2+ imaging
